Pathway figure: Interaction mechanism of nickel ions with L929 cells based on integrative analysis of proteomics and metabolomics data
Paper: The interaction mechanism of nickel ions with L929 cells based on integrative analysis of proteomics and metabolomics data. Yajing Zhang, et al. Regen Biomater. 2022;9:rbac040. PMC9258689, F5
Candidate Homo sapiens genes, from OCR of the figure and alias matching: ALDH18A1, PYCR2, PYCR1, LAP, SRM, TAB1

Caption: Arginine and proline metabolic pathway [] and the differentially expressed proteins and metabolites with upstream and downstream relationships in the Ni2+-treated groups.
